7-methyl-3-oxo-octanoyl-ACP (cpd11525) in ModelSEED biochemistry

formula C20H35N2O9PRS, charge -1, mass 511.0

Formed in:
- Malonyl-acyl-carrierprotein- + 5-methyl-hexanoyl-ACP <=> CO2 + ACP + 7-methyl-3-oxo-octanoyl-ACP (rxn05388, EC 2.3.1.0)
Consumed in:
- NADPH + H+ + 7-methyl-3-oxo-octanoyl-ACP <=> NADP + 7-methyl-3-hydroxy-octanoyl-ACP (rxn05389, EC 1.1.1.0)